Putative sialic acid transporter (nanT, b3224, UniProt P41036); also called Sialic acid permease

Organism: Escherichia coli K-12 MG1655
Location: Cell inner membrane; Multi-pass membrane protein
General function: Involved in transmembrane transport
Specific function: May be a sugar-cation symporter involved in sialic acid transport as it is required for sialic acid uptake

Metabolites:
Hydrogen ion; N-Acetylneuraminic acid

Gene Ontology:
Component: cell part; integral to membrane; intrinsic to membrane; membrane part
Function: carbohydrate transmembrane transporter activity; substrate-specific transmembrane transporter activity; transmembrane transporter activity; transporter activity
Process: establishment of localization; transmembrane transport; transport

References:
PMID 9278503, PMID 15919996, PMID 16738553, PMID 7592358